MNXR148512: exo-alpha-sialidase

Reaction: N-acetylneuraminate (MNXM1106046) + Galactosylceramide (MNXM728865) = GM4 (MNXM729041) + H2O (WATER)
Not balanced or not checked.
Compounds:
- N-acetylneuraminate (MNXM1106046; chebi:35418), C11H18NO9, charge -1, SMILES CC(=O)N[C@H]1[C@H]([C@H](O)[C@H](O)CO)OC(O)(C(=O)[O-])C[C@@H]1O
- Galactosylceramide (MNXM728865; keggG:G11121)
- GM4 (MNXM729041; keggG:G00317)
- H2O (WATER; mnx:WATER), H2O, charge 0, SMILES [H]O[H]
EC numbers: 3.2.1.18 (exo-alpha-sialidase)

The same reaction in each source database:
- KEGG R06147: Galactosylceramide + N-Acetylneuraminate <=> GM4 + H2O
